Physico-chemical features and toxicity-associated pathways
Organism: Homo sapiens. WikiPathways WP3680.
Classified as: amyotrophic lateral sclerosis pathway; signaling pathway; pancreatic cancer

This pathway is based on Figure 8 of "Mapping drug physico-chemical features to pathway activity reveals molecular networks linked to toxicity outcome."(See bibliography). 

These 3 pathways demonstrate close links between pathways associated with chemical hits and pathways associated with toxicity. The pathways associated with chemical hits (Wnt signaling, long-term depression, and ErbB signaling pathways) and the pathways associated with toxicity (focal adhesion, ALS, and pancreatic Cancer respectively) have been shown to have possible links through shared genes between the two pathways. The mechanisms of action presented by these links were only implied by the toxicity pathways.

Proteins on this pathway have targeted assays available via the CPTAC Assay Portal.

Steps of the pathway (the order is not curated; it follows the arrows of the diagram):
1. FN1 -> (FZD1, FZD2, FZD3, FZD4, FZD5, FZD6, FZD7, FZD8, FZD9, FZD10)
2. (FZD1, FZD2, FZD3, FZD4, FZD5, FZD6, FZD7, FZD8, FZD9, FZD10) -> DVL1 (dashed line)
3. DVL1 -| GSK3B
4. DVL1 is linked to DAAM1
5. GSK3B -| CTNNB1
6. CTNNB1 -> [Cell Cycle] (dashed line)
7. WNT16 -> (FZD1, FZD2, FZD3, FZD4, FZD5, FZD6, FZD7, FZD8, FZD9, FZD10)
8. TMSB4 (TMSB4X) -> Actin polymerisation (dashed line)
9. WNT11 -> (FZD1, FZD2, FZD3, FZD4, FZD5, FZD6, FZD7, FZD8, FZD9, FZD10)
10. (PFN1, PFN2, PFN3, PFN4) -> Actin polymerisation (dashed line)
11. (PFN1, PFN2, PFN3, PFN4) is linked to ACTA1
12. ACTA1 -> Actin polymerisation
13. RHOA is linked to DAAM1
14. RHOA -> ROCK2
15. ROCK2 -| MLCP (MYLKP1)
16. ROCK2 -> MLC (MYL1)
17. MLCP (MYLKP1) -| MLC (MYL1)
18. MLC (MYL1) -> ACTA1
19. MLCK (MYLK) -> MLC (MYL1)
20. ARP3 (ACTR3):ARP2 (ACTR2) complex is linked to ACTA1
21. Arginine -> NO
22. NO -> Peroxynitrite
23. Peroxynitrite -> SOD1
24. SOD1 -> (NEFH, NEFM, NEFL)
25. Glutamate -> GluR (GRIA1)
26. GluR (GRIA1) -> Ca²⁺
27. Ca²⁺ -> NOS1 (dashed line)
28. O₂ -> Peroxynitrite
29. O₂ -> ROS (promoted by SOD1)
30. ROS is linked to Peroxynitrite
31. ROS -> OH (promoted by SOD1)
32. ROS -> GPX1
33. OH -> (NEFH, NEFM, NEFL)
34. GPX1 -> H20
35. SOD1 -> Disturbance of mitochondrial respiration
36. Disturbance of mitochondrial respiration -> Ca²⁺ (dashed line)
37. NOS1 -> NO
38. NO -> NO (dashed line)
39. ErbB-2 (ERBB2) -> GRB2
40. ErbB-2 (ERBB2) -> Shc1
41. ErbB-2 (ERBB2) -> PI3K (PIK3CG) (dashed line)
42. GRB2 -> SOS1
43. SOS1 -> Raf (RAF1):Ras (RAF1) complex
44. Raf (RAF1):Ras (RAF1) complex -> MEK (MAP2K1)
45. MEK (MAP2K1) -> MAPK/ERK (MAPK1)
46. MAPK/ERK (MAPK1) -> MYC
47. MYC -> DNA
48. Shc1 -> GRB2
49. PI3K (PIK3CG) -> PKB/AKT (AKT1) (dashed line)
50. PKB/AKT (AKT1) -| p21 (CDKN1A):p27 (CDKN1B) complex
51. p21 (CDKN1A):p27 (CDKN1B) complex -> Cell cycle (dashed line)
52. TGFA -> ErbB-1 (EGFR)
53. ErbB-1 (EGFR) -> PLCG (PLCG1)
54. ErbB-1 (EGFR) -> CBL
55. ErbB-1 (EGFR) -> STAT5 (STAT5A)
56. ErbB-1 (EGFR) -> Src
57. ErbB-1 (EGFR) -> NCK (NCK1) (dashed line)
58. ErbB-1 (EGFR) -> GRB2
59. PLCG (PLCG1) -> Ca²⁺
60. Ca²⁺ -> CAMK (CAMK1)
61. CAMK (CAMK1) -> Cellular targets
62. CBL -> Receptor ubiquiltylation (dashed line)
63. Receptor ubiquiltylation -> Degradation (dashed line)
64. STAT5 (STAT5A) -> DNA
65. Src -> FAK (PTK2)
66. FAK (PTK2) -> Adhesion migration
67. NCK (NCK1) -> PAK (PAK1)
68. PAK (PAK1) -> JNKK (MAP2K4) (dashed line)
69. JNKK (MAP2K4) -> JNK (MAPK8)
70. JNK (MAPK8) -> ELK (ELK1):JUN complex
71. ELK (ELK1):JUN complex -> DNA
72. ErbB-4 (ERBB4) -> STAT5 (STAT5A)
73. ErbB-4 (ERBB4) -> GRB2
74. ErbB-4 (ERBB4) -> PI3K (PIK3CG)

Also drawn, without a connecting line: AXIN1

Gene products (67): CBL, FZD1, ACTA1, PLCG1, CAMK1, ACTR3, GRB2, STAT5A, SOS1, DVL1, ELK1, MYLKP1, CTNNB1, ROCK2, SHC1, PPP2CA, MYC, JUN, WNT16, NEFH, NEFM, AKT1, AXIN1, RAF1, PAK1, PIK3CG, MAP2K1, SOD1, NEFL, PTK2, GSK3B, FN1, DAAM1, MAPK8, NCK1, RHOA, GRIA1, ACTR2, CDKN1A, GPX1, NOS1, MYL1, MAPK1, MAP2K4, TGFA, WNT11, PFN1, TMSB4X, CDKN1B, SRC, MYLK, FZD2, FZD3, FZD4, FZD5, FZD6, FZD7, FZD8, FZD9, FZD10, APC, PFN2, PFN3, PFN4, EGFR, ERBB2, ERBB4

Small molecules: O₂, Ca²⁺, Peroxynitrite, NO, Arginine, Glutamate, ROS, OH, H20

Linked pathways: Cell Cycle
Diagram labels: Wnt signaling pathway; Scaffold; Regulation of Actin cytoskeleton; Focal adhesion; Amyotrophic lateral sclerosis (ALS); Long-term depression; ErbB singaling pathway; Pancreatic cancer
Notes on components:
- MLCP (MYLKP1): myosin-light chain phosphatase
- FAK (PTK2): Focal adhesion kinase
- DAAM1: assists in formation of Dvl-Rho complex
- GluR (GRIA1): General glutamate receptor
- MLCK (MYLK): myosin light chain kinase
References:
- Antczak P et al. (2010) Mapping drug physico-chemical features to pathway activity reveals molecular networks linked to toxicity outcome. PLoS One. PMID 20811577